Hnrnpf: innate immunity interactions
Curated in InnateDB. Organism: Mus musculus.

Eed physically associates with Hnrnpf (physical association). coimmunoprecipitation, stem cell, embryo, PMID 24457600